ModelSEED biochemistry: compounds

Plitidepsin (cpd19201): formula C57H87N7O15, charge 0, mass 1109.0; SMILES CCC(C)[C@H]1NC(=O)[C@@H](NC(=O)[C@@H](CC(C)C)N(C)C(=O)[C@@H]2CCCN2C(=O)C(C)=O)[C@@H](C)OC(=O)[C@H](Cc2ccc(OC)cc2)N(C)C(=O)[C@@H]2CCCN2C(=O)[C@H](CC(C)C)NC(=O)[C@@H](C)C(=O)[C@H](C(C)C)OC(=O)C[C@@H]1O; InChIKey UUSZLLQJYRSZIS-UJCFUGBQSA-N; synonyms Aplidine; Dehydrodidemnin B; Didemnin A; KEGG C16862
Scytophycin C (cpd19202): formula C45H75NO11, charge 0, mass 805.0; SMILES CO[C@H]([C@H](C)/C=C/N(C)C=O)[C@@H](C)C(=O)CC[C@H](C)[C@H](O)[C@H](C)[C@H]1OC(=O)/C=C/C(C)=C/C[C@H](O)C[C@@H]2C=CC[C@@H](C[C@H](OC)[C@@H](C)[C@@H](OC)C[C@@H](OC)[C@@H]1C)O2; InChIKey PNDDYPOQKFXUHY-JOSACIENSA-N; KEGG C16865
Dinophysistoxin 1 (cpd19203): formula C45H69O13, charge -1, mass 818.0; SMILES C=C1[C@@H](O)C2O[C@]3(CC[C@H](/C=C/[C@@H](C)[C@@H]4CC(C)=C[C@@]5(O[C@H](CC(C)(O)C(=O)[O-])CC[C@H]5O)O4)O3)CC[C@H]2O[C@@H]1[C@@H](O)C[C@H](C)C1O[C@@]2(CC[C@H]1C)OCCC[C@H]2C; InChIKey CLBIEZBAENPDFY-XFDXUJFJSA-M; synonyms DTX 1; KEGG C16870
Pectenotoxin 1 (cpd19204): formula C47H70O15, charge 0, mass 874.0; SMILES CC1=C\[C@H](C)C[C@@]2(C)CC[C@@H](O2)[C@@]23CC[C@@](CO)(C[C@@H](O2)[C@H]2O[C@](C)(CC2=O)[C@@H](O)[C@@H]2CC[C@@]4(CCC[C@H](O4)[C@@H](C)C(=O)O[C@@H]4C[C@@H]([C@@]5(O)OCC[C@@H](C)[C@H]5O)O[C@@H]4\C=C\1)O2)O3; InChIKey KJWMGLBVDNMNQW-VWTMXFPPSA-N; synonyms PTX 1; KEGG C16871
Yessotoxin (cpd19205): formula C55H80O21S2, charge -2, mass 1142.0; SMILES C=CCC(=C)/C=C/C(C)(O)[C@H]1O[C@@H]2C[C@@H]3O[C@@H]4C[C@@H]5O[C@@H]6C[C@@H]7O[C@@H]8C[C@@H]9O[C@@H]%10C[C@@H]%11O[C@](C)(CCOS(=O)(=O)[O-])[C@@H](OS(=O)(=O)[O-])C[C@H]%11O[C@H]%10C[C@H]9O[C@H]8CC[C@@]7(C)O[C@@]6(C)CC[C@H](C)[C@H]5O[C@H]4[C@@H](O)[C@@]3(C)O[C@H]2CC1=C; InChIKey HCYDZFJGUKMTQB-AVHIVUAZSA-L; KEGG C16872
Trabectedin (cpd19206): formula C39H43N3O11S, charge 0, mass 761.0; SMILES COc1cc2c(cc1O)CCN[C@]21CS[C@@H]2c3c(OC(C)=O)c(C)c4c(c3[C@H](COC1=O)N1[C@@H]2[C@@H]2c3c(cc(C)c(OC)c3O)C[C@H]([C@@H]1O)N2C)OCO4; InChIKey PKVRCIRHQMSYJX-FRLHEMLTSA-N; synonyms Ecteinascidin 743; KEGG C16875
Kahalalide F (cpd19207): formula C75H125N14O16, charge 1, mass 1476.0; SMILES C/C=C1\NC(=O)[C@H](Cc2ccccc2)NC(=O)[C@@H](C(C)C)NC(=O)[C@@H]([C@@H](C)CC)NC(=O)[C@H](NC(=O)[C@H](NC(=O)[C@H](CCC[NH3+])NC(=O)[C@H]2CCCN2C(=O)[C@H](NC(=O)[C@@H](NC(=O)[C@@H](NC(=O)[C@H](NC(=O)CCCC(C)C)C(C)C)[C@@H](C)O)C(C)C)C(C)C)C(C)CC)[C@@H](C)OC(=O)[C@H](C(C)C)NC1=O; InChIKey RCGXNDQKCXNWLO-AXUUTUHOSA-O; KEGG C16876
Cryptophycin 1 (cpd19208): formula C35H43ClN2O8, charge 0, mass 654.0; SMILES COc1ccc(C[C@H]2NC(=O)/C=C/C[C@@H]([C@H](C)[C@H]3O[C@@H]3c3ccccc3)OC(=O)[C@H](CC(C)C)OC(=O)[C@H](C)CNC2=O)cc1Cl; InChIKey PSNOPSMXOBPNNV-VVCTWANISA-N; synonyms Cryptophycin; KEGG C16877
Aplyronine A (cpd19209): formula C59H102N3O14, charge 1, mass 1075.0; SMILES COCC(C(=O)O[C@@H]1C/C=C/C=C/C(=O)O[C@H]([C@@H](C)[C@@H](O)[C@@H](C)CC[C@@H](OC(=O)[C@H](C)[NH+](C)C)[C@H](C)[C@H](OC(C)=O)[C@H](C)/C=C/N(C)C=O)C/C=C/[C@H](OC)C[C@H](C)C/C=C(\C)[C@@H](OC)CC[C@@H](C)[C@@H](O)[C@@H]1C)N(C)C; InChIKey JMXMEKJLQWJRHY-CLBJWJGASA-O; KEGG C16878
Isohomohalichondrin B (cpd19210): formula C61H86O19, charge 0, mass 1122.0; SMILES C=C1C[C@@H]2CC[C@@]34C[C@@H]5O[C@@H]6[C@@H](O[C@H]7CC[C@H](CC(=O)O[C@@H]8[C@@H](C)[C@@H]9O[C@@H]%10C[C@]%11(C[C@@H]%12O[C@]%13(C[C@H](C)[C@@H]%14O[C@H](CC(=O)CCO)[C@H](O)C[C@@H]%14O%13)C[C@H](C)[C@@H]%12O%11)O[C@@H]%10C[C@@H]9O[C@H]8C[C@H]8O[C@@H](CC[C@@H]1O2)C[C@@H](C)C8=C)O[C@@H]7[C@@H]6O3)[C@H]5O4; InChIKey WVWWZNXKZNACRW-CVINHSFQSA-N; synonyms IHB; KEGG C16881
Jasplakinolide (cpd19211): formula C36H45BrN4O6, charge 0, mass 709.0; SMILES C/C1=C\[C@H](C)C[C@H](C)OC(=O)C[C@H](c2ccc(O)cc2)NC(=O)[C@@H](Cc2c(Br)[nH]c3ccccc23)N(C)C(=O)[C@H](C)NC(=O)[C@@H](C)C1; InChIKey GQWYWHOHRVVHAP-DHKPLNAMSA-N; synonyms Jaspamide; KEGG C16883
KRN 7000 (cpd19212): formula C50H99NO9, charge 0, mass 857.0; SMILES CCCCCCCCCCCCCCCCCCCCCCCCCC(=O)N[C@@H](CO[C@H]1O[C@H](CO)[C@H](O)[C@H](O)[C@H]1O)[C@H](O)[C@H](O)CCCCCCCCCCCCCC; InChIKey VQFKFAKEUMHBLV-BYSUZVQFSA-N; KEGG C16892
Goniodomin A (cpd19213): formula C43H60O12, charge 0, mass 768.0; SMILES C=C1C[C@@H]2OC3(C1)C[C@H](C)C(=C)[C@@H](O3)[C@H]1C[C@H](C(=C)O[C@@H]1O)C(=O)O[C@H]([C@@]1(O)OCC[C@@H](C)[C@@H]1C)/C=C\C[C@H](O)[C@H](O)C(=C)[C@@H]1CC[C@H](O1)[C@H]1C=CC[C@@H]2O1; InChIKey CUZZOTHBRFDPNJ-VEEMWHMWSA-N; KEGG C16899
Latrunculin A (cpd19214): formula C22H31NO5S, charge 0, mass 421.0; SMILES C/C1=C\C(=O)O[C@@H]2C[C@@H](CC[C@H](C)/C=C/C=C\CC1)O[C@@](O)([C@@H]1CSC(=O)N1)C2; InChIKey DDVBPZROPPMBLW-VREWCFMQSA-N; KEGG C16901
Mycalolide B (cpd19215): formula C52H74N4O17, charge 0, mass 1026.0; SMILES COC[C@@H](OC)C(=O)O[C@H](CC[C@H](C)[C@H](C[C@@H]1OC(=O)C[C@@H](O)C/C=C/C(=O)[C@H](C)[C@H](OC)c2coc(n2)-c2coc(n2)-c2coc(n2)/C=C/C[C@H](OC)[C@H]1C)OC)[C@H](C)[C@H](OC(C)=O)[C@H](C)/C=C/N(C)C=O; InChIKey ZYDMLFOHENLMIN-GTNGWFEESA-N; KEGG C16902
Tolytoxin (cpd19216): formula C46H75NO13, charge 0, mass 849.0; SMILES CO[C@H]([C@H](C)/C=C/N(C)C=O)[C@@H](C)C(=O)CC[C@H](C)[C@H](O)[C@H](C)[C@H]1OC(=O)/C=C/C(C)=C/[C@@H](O)[C@H](OC)C[C@@H]2C=CC[C@@H](C[C@H](OC)[C@@]3(CO3)[C@@H](OC)C[C@@H](OC)[C@@H]1C)O2; InChIKey FTGOWEQDZZMPNJ-KPFKBJGLSA-N; KEGG C16904
Dolastatin 11 (cpd19217): formula C50H80N8O12, charge 0, mass 984.0; SMILES CC[C@H](C)[C@@H]1OC(=O)[C@@H](C)[C@@H](CC)NC(=O)[C@H](C)NC(=O)C(C)(C)C(=O)[C@H](C)NC(=O)[C@H](Cc2ccc(OC)cc2)N(C)C(=O)[C@H](C(C)C)N(C)C(=O)CNC(=O)[C@H](CC(C)C)N(C)C(=O)CNC1=O; InChIKey XOSLDLHSPLPVME-FKLVWXFWSA-N; KEGG C16905
Azaspiracid (cpd19218): formula C47H71NO12, charge 0, mass 841.0; SMILES C=C(C[C@]12C[C@H](C)C[C@@H](O1)[C@@H]1OC3(C[C@@H]1O2)[NH2+]C[C@@H](C)C[C@H]3C)[C@H]1O[C@@](O)([C@@H](O)[C@H]2C[C@@H]3O[C@@]4(CC[C@]5(C=CC[C@@H](/C=C/CCC(=O)[O-])O5)O4)[C@@H](C)C[C@@H]3O2)[C@H](C)C[C@@H]1C; InChIKey AHFHSIVCLPAESC-AIMPRHJBSA-N; KEGG C16907
Kalihinol A (cpd19219): formula C22H33ClN2O2, charge 0, mass 394.0; SMILES [C-]#[N+][C@H]1[C@@H]2[C@@H](CC[C@]1(C)O)[C@](C)([N+]#[C-])CC[C@H]2[C@]1(C)CC[C@@H](Cl)C(C)(C)O1; InChIKey ULUHGZAAPMJKNO-CGYKTZFGSA-N; KEGG C17004
Nigakilactone A (cpd19220): formula C21H30O6, charge 0, mass 378.0; SMILES COC1=C[C@@H](C)[C@@H]2C[C@H]3OC(=O)C[C@H]4[C@@H](C)[C@H](O)[C@@H](O)[C@H]([C@@]2(C)C1=O)[C@@]34C; InChIKey ZIVURVYGGHVTQO-CUCOLZSJSA-N; KEGG C17012
Nigakilactone B (cpd19221): formula C22H32O6, charge 0, mass 392.0; SMILES COC1=C[C@@H](C)[C@@H]2C[C@H]3OC(=O)C[C@H]4[C@@H](C)[C@H](OC)[C@@H](O)[C@H]([C@@]2(C)C1=O)[C@@]34C; InChIKey DCUOEDHQKMLWHI-PJZZLEGSSA-N; synonyms Simalikalactone A; KEGG C17013
Nigakilactone C (cpd19222): formula C24H34O7, charge 0, mass 434.0; SMILES COC1=C[C@@H](C)[C@@H]2C[C@H]3OC(=O)C[C@H]4[C@@H](C)[C@H](OC)[C@@H](OC(C)=O)[C@H]([C@@]2(C)C1=O)[C@@]34C; InChIKey JFFUKRBVELYCPJ-FIKFPIMESA-N; KEGG C17029
Spirolaurenone (cpd19223): formula C15H23BrO, charge 0, mass 299.0; SMILES CC(=O)[C@@H]1CC[C@]2(C1)C(C)=CC[C@@H](Br)C2(C)C; InChIKey BLWJAUBTYPWLDO-NFAWXSAZSA-N; KEGG C17114
Nidificene (cpd19224): formula C15H23Br2Cl, charge 0, mass 398.0; SMILES C=C1CC[C@H](Br)C(C)(C)[C@]12CC[C@](C)(Cl)[C@@H](Br)C2; InChIKey REKADLCYCOKRRC-JURCDPSOSA-N; synonyms Intricatene; KEGG C17116
Nidifidienol (cpd19225): formula C15H22BrClO, charge 0, mass 333.0; SMILES C=C1CC=CC(C)(C)[C@]12C[C@H](Br)[C@@](C)(Cl)C[C@@H]2O; InChIKey QSMNBYDYMWRZTN-NZBPQXDJSA-N; KEGG C17117
Elatol (cpd19226): formula C15H22BrClO, charge 0, mass 333.0; SMILES C=C1C[C@H](O)[C@H](Br)C(C)(C)[C@@]12CCC(C)=C(Cl)C2; InChIKey HZKGRCIKQBHSNA-KCQAQPDRSA-N; synonyms (+)-Elatol; KEGG C17118
Obtusol (cpd19227): formula C15H23Br2ClO, charge 0, mass 414.0; SMILES C=C1C[C@@H](O)[C@@H](Br)C(C)(C)[C@]12CC[C@](C)(Br)C(Cl)C2; InChIKey JPQFUHCOKXIWBB-SUWDNJBVSA-N; synonyms Spiro(5.5)undecan-3-ol, 2,9-dibromo-8-chloro-1,1,9-trimethyl-5-methylene-, (2S,3R,6S,8S,9S)-; KEGG C17121
Prepacifenol epoxide (cpd19228): formula C15H21Br2ClO3, charge 0, mass 444.0; SMILES CC1(C)[C@@]2(C[C@H](Br)[C@@](C)(Cl)C[C@@H]2O)[C@]2(C)O[C@@H]2[C@H]2O[C@]21Br; InChIKey AHEAISCIGHPMGI-WJZNTHCVSA-N; KEGG C17127
Aplysin (cpd19229): formula C15H19BrO, charge 0, mass 295.0; SMILES Cc1cc2c(cc1Br)[C@]1(C)CC[C@H](C)[C@]1(C)O2; InChIKey AZMIIVUEOLBHBL-LKTVYLICSA-N; KEGG C17132
Filiformin (cpd19230): formula C15H19BrO, charge 0, mass 295.0; SMILES Cc1cc2c(cc1Br)[C@]1(C)CC[C@](C)(O2)[C@H]1C; InChIKey KUYRIOUUTKXVSM-VQISRLSMSA-N; synonyms (-)-Filiformin; KEGG C17133
Filiforminol (cpd19231): formula C15H19BrO2, charge 0, mass 311.0; SMILES Cc1cc2c(cc1Br)[C@]1(C)CC[C@](CO)(O2)[C@H]1C; InChIKey HEDUCRHYGUKWLO-COLVAYQJSA-N; KEGG C17135
Laurinterol (cpd19232): formula C15H19BrO, charge 0, mass 295.0; SMILES Cc1cc(O)c([C@]2(C)CC[C@@H]3C[C@@]32C)cc1Br; InChIKey UGGAHNIITODSKB-ONERCXAPSA-N; KEGG C17136
Manoalide (cpd19233): formula C25H36O5, charge 0, mass 415.0; SMILES CC1=C(CC/C(C)=C/CCC2=CC[C@H](C3=CC(=O)O[C@H]3O)O[C@H]2O)C(C)(C)CCC1; InChIKey FGJIDQWRRLDGDB-CPIXEKRISA-N; KEGG C17156
Aplysinal (cpd19234): formula C15H17BrO2, charge 0, mass 309.0; SMILES Cc1cc2c(cc1Br)[C@]1(C)CC[C@H](C)[C@]1(C=O)O2; InChIKey VRWMUPPZOHFLPX-LKTVYLICSA-N; KEGG C17177
beta-Snyderol (cpd19235): formula C15H25BrO, charge 0, mass 301.0; SMILES C=CC(C)(O)CC[C@@H]1C(=C)CC[C@@H](Br)C1(C)C; InChIKey DDROGZIGNULDJY-HCYNLOQUSA-N; KEGG C17179
Kylinone (cpd19236): formula C15H21Br2ClO, charge 0, mass 412.0; SMILES C[C@@H]1C=C(Br)C(C)(C)[C@@]2(CC[C@@](C)(Cl)[C@H](Br)C2)C1=O; InChIKey HMWLZIQJSYGFHO-NZQZLILVSA-N; KEGG C17181
Rhodolaureol (cpd19237): formula C15H22BrClO, charge 0, mass 333.0; SMILES CC1(C)[C@@H](Br)[C@@H](O)CC2=C[C@]3(C)CC[C@@]21C[C@@H]3Cl; InChIKey GERMJTUOMAFORB-ZCRGAIPPSA-N; KEGG C17184
Heterocladol (cpd19238): formula C15H26BrClO, charge 0, mass 337.0; SMILES CC(C)[C@H]1CC[C@]2(C)[C@@H](Br)CC[C@@](C)(O)[C@H]2[C@@H]1Cl; InChIKey SEHJXVSWIARHOZ-ARSDKDGVSA-N; KEGG C17193
Neosaxitoxin (cpd19239): formula C10H19N7O5, charge 2, mass 315.0; SMILES NC(=O)OC[C@H]1[C@@H]2[NH+]=C(N)N[C@@]23N(CCC3(O)O)C(=[NH2+])N1O; InChIKey PPEKGEBBBBNZKS-HGRQIUPRSA-P; synonyms NeoSTX; KEGG C17208
Paeoniflorigenone (cpd19242): formula C17H18O6, charge 0, mass 318.0; SMILES C[C@]12CC(=O)[C@@H]3C[C@@]1(O)O[C@H](O2)[C@@H]3COC(=O)c1ccccc1; InChIKey BANPEMKDTXIFRE-LQPBRMSDSA-N; KEGG C17453
Albiflorin (cpd19243): formula C23H28O11, charge 0, mass 480.0; SMILES C[C@]12C[C@@H](O)[C@@H]3C[C@@]1(O[C@@H]1O[C@H](CO)[C@@H](O)[C@H](O)[C@H]1O)[C@]3(COC(=O)c1ccccc1)C(=O)O2; InChIKey QQUHMASGPODSIW-ICECTASOSA-N; KEGG C17457
Ignavine (cpd19244): formula C27H32NO5, charge 1, mass 449.0; SMILES C=C1[C@H]2C[C@@H]3C4[NH+]5C[C@@]6(C)[C@H]7[C@@H]5CC3([C@@H]1O)[C@@](O)(C2)[C@@]47C[C@@H](OC(=O)c1ccccc1)[C@@H]6O; InChIKey FOIZZXKAYVIZQC-FVAUAYCHSA-O; KEGG C17485
di-trans,poly-cis-Undecaprenol (cpd19246): formula C55H90O, charge 0, mass 766.0; SMILES CC(C)=CCC/C(C)=C/CC/C(C)=C/CC/C(C)=C\CC/C(C)=C\CC/C(C)=C\CC/C(C)=C\CC/C(C)=C\CC/C(C)=C\CC/C(C)=C\CC/C(C)=C\CO; InChIKey TXKJNHBRVLCYFX-NTDVEAECSA-N; synonyms (2Z,6Z,10Z,14Z,18Z,22Z,26Z,30Z,34E,38E)-3,7,11,15,19,23,27,31,35,39,43-undecamethyltetratetraconta-2,6,10,14,18,22,26,30,34,38,42-undecaen-1-ol; di-trans,octa-cis-undecaprenol; di-trans,octacis-undecaprenol; KEGG C17558; MetaCyc CPD-9647; ChEBI 61216; reaction: ATP + di-trans,poly-cis-Undecaprenol <=> ADP + H+ + di-trans,poly-cis-Undecaprenyl phosphate (rxn39509)
Catechin (cpd19247): formula C15H14O6, charge 0, mass 290.0; SMILES Oc1cc(O)c2c(c1)OC(c1ccc(O)c(O)c1)C(O)C2; InChIKey PFTAWBLQPZVEMU-UHFFFAOYSA-N; synonyms (+/-)-Catechin; KEGG C17590
Handelin (cpd19248): formula C32H40O8, charge 0, mass 552.0; SMILES C=C1C(=O)O[C@@H]2[C@H]1CC[C@@](C)(O)[C@]13C=C[C@](C)([C@@H]21)[C@@]1(C3)C(=O)O[C@@H]2[C@H]3C(C)=CC[C@H]3[C@](C)(O)C[C@H](OC(C)=O)[C@H]21; InChIKey SZQWAXGDCUONOB-RJRCOPBWSA-N; KEGG C17613
(-)-Pulegone (cpd19249): formula C10H16O, charge 0, mass 152.0; SMILES CC(C)=C1CC[C@H](C)CC1=O; InChIKey NZGWDASTMWDZIW-QMMMGPOBSA-N; KEGG C17623
Prenol pyrophosphate (cpd19250): KEGG C17627; reaction: H2O + Prenol pyrophosphate <=> PPi + C17628 (rxn39405)
C17628 (cpd19251): KEGG C17628; reaction: H2O + Prenol pyrophosphate <=> PPi + C17628 (rxn39405)